(4Z,7S,8E,10Z,13E,15Z,17S,19Z)7-hydroperoxy-17-hydroxydocosa-4,8,10,13,15,19-hexaenoate (cpd33966) in ModelSEED biochemistry

formula C22H31O5, charge -1, mass 375.484; SMILES CC/C=C\C[C@H](O)/C=C/C=C\C/C=C\C=C\[C@H](C/C=C\CCC(=O)[O-])OO; InChIKey CEMNNVWBEJGCOI-XGTWDWJNSA-M

Synonyms: (7S,17S)-17-hydroxy-7-hydroperoxydocosahexaenoate; 7S-hydroperoxy,17S-hydroxy-docosahexaenoate

MetaCyc CPD66-76

Formed in:
- O2 + (4Z,7Z,10Z,13Z,15E,17S,19Z)-17-hydroxydocosa-4,7,10,13,15,19-hexaenoate => (4Z,7S,8E,10Z,13E,15Z,17S,19Z)7-hydroperoxy-17-hydroxydocosa-4,8,10,13,15,19-hexaenoate (rxn42213)
Consumed in:
- (4Z,7S,8E,10Z,13E,15Z,17S,19Z)7-hydroperoxy-17-hydroxydocosa-4,8,10,13,15,19-hexaenoate => H2O + 7,8-epoxy-17S-hydroxy-docosahexaenoate (rxn47657)